A model which illustrates the super regulation in  R
A global two component signal transduction system that integrates  the control of photosynthesis, carbon dioxide assimilation, and  nitrogen fixation. Hemalata M. Joshi, et al. Proc Natl Acad Sci U S A. 1996 Dec 10;93(25):14515-14520. PMC26164, F4

A model which illustrates the super regulation in R. sphaeroides of three processes: photosynthesis, CO2 assimilation, and N2 fixation. Regulation of each process is affected by the RegA/RegB two component signal transduction system with RegB the sensor kinase and RegA the response regulator component. For each process, hypothetical unknown component(s) (X, Y, and Z) are required to transduce the signal from RegA to specific sequences that control the Calvin–Benson–Bassham (cbb), photosystem (puf, puh, puc), and nitrogen (nif) regulons, respectively. Photochemical reactions and organic carbon oxidation both might generate large amounts of reductant. When the CBB pathway is blocked in the RubisCO deletion mutants, excess reducing power is directed to the nitrogenase system [also see Mosley et al. () and Bauer and Bird ()].
